Organism: Pseudomonadaceae
Source: RegPrecise 3
Regulator type: Transcription factor
Regulation mode: repressor (activator)
Genomes: Azotobacter vinelandii AvOP (4 genes); Pseudomonas putida KT2440 (4 genes); Pseudomonas aeruginosa PAO1 (5 genes); Pseudomonas fluorescens Pf-5 (3 genes); Pseudomonas syringae pv. tomato str. DC3000 (3 genes); Pseudomonas stutzeri A1501 (4 genes); Pseudomonas entomophila L48 (4 genes); Pseudomonas mendocina ymp (4 genes)
Most common sites: ATGTAGTATAACTACAA, TTGTAGTTATACTACAT, TTGTAGTAAAACTACAC, ATGTAGTTTTACTACTA, ATGTAGTAAAACTACAA, TTGTAGTAAAACTACAA

Regulated gene orthologs, most conserved first:
- aceE (Pyruvate dehydrogenase E1 component (EC 1.2.4.1)): 8 of 8 genomes (Avin_44900, PP0339, PA5015, PFL_0509, PSPTO5005, PST_3852, PSEEN5145, Pmen_0576)
- aceF (Dihydrolipoamide acetyltransferase component of pyruvate dehydrogenase complex (EC 2.3.1.12)): 8 of 8 genomes (Avin_44910, PP0338, PA5016, PFL_0508, PSPTO5006, PST_3853, PSEEN5146, Pmen_0575)
- hexR1 (Central carbohydrate metabolism transcription regulator HexR, RpiR family): 8 of 8 genomes (Avin_02030, PP5350, PA5438, PFL_6160, PSPTO5515, PST_0183, PSEEN5499, Pmen_4485)
- zwf (Glucose-6-phosphate 1-dehydrogenase (EC 1.1.1.49)): 6 of 8 genomes (Avin_02020, PP5351, PA5439, PST_0182, PSEEN5500, Pmen_4486)
- aldE (Aldose 1-epimerase): 1 of 8 genomes (PA3185)

Regulog: HexR1 - Pseudomonadaceae
Biological process: Central carbohydrate metabolism
Effector: 2-keto-3-deoxy-6-phosphogluconate
Regulator family: RpiR
